# Demethylgadusol
KEGG compound C22843
Also called: (4R,5R)-2,3,4,5-Tetrahydroxy-5-(hydroxymethyl)cyclohex-2-en-1-one

Properties
  Formula: C7H10O6
  Exact mass: 190.0477
  Mol weight: 190.15

Reactions
  2-epi-5-epi-Valiolone + NAD+ <=> Demethylgadusol + NADH + H+ (R13233, EC 1.3.1.126)
  S-Adenosyl-L-methionine + Demethylgadusol <=> S-Adenosyl-L-homocysteine + Gadusol (R13236, EC 2.1.1.391)

Cross-references
  PubChem: 497620196
